Signalling map from SPIKE. Organism: Homo sapiens.

- TP53 activates (+) TP53 by transcription regulation. Automated transfer [PMID 18431400]
- TP53 activates (+) ID2 by transcription regulation [PMID 16557594]
- TP53 activates (+) HGF by transcription regulation. Automated transfer [PMID 18431400]
- TP53 inhibits (-) LGALS3 by transcription regulation. Automated transfer [PMID 18431400]
- TP53 activates (+) RB1 by transcription regulation. Automated transfer [PMID 18431400]
- TP53 activates (+) TRAF4 by transcription regulation [PMID 12788948]
- TP53 inhibits (-) APC by transcription regulation. Investigators also found that phosphorylation of the  Ser15 and Ser392 residues conferred p53 activation of  the adenomatosis polyposis coli (APC) gene, whereas  non-phosphorylated p53 served as a repressor of APC. [PMID 18431400]
- TP53 inhibits (-) TRPM2 by transcription regulation [PMID 18431400]
- TP53 activates (+) VDR by transcription regulation [PMID 18431400]
- TP53 inhibits (-) Caseine Kinase 2 by physical interaction [PMID 11180407]
- TP53 activates (+) CASP1 by transcription regulation. Automated transfer [PMID 18431400]
- TP53 activates (+) MET by transcription regulation. Automated transfer [PMID 18431400]
- TP53 activates (+) FAS by transcription regulation [PMID 9841917]
- TP53 activates (+) EGFR by transcription regulation. Automated transfer [PMID 18431400]
- TP53 activates (+) BID by transcription regulation [PMID 12402042, 18431400]
- TP53 activates (+) GADD45A by transcription regulation [PMID 14627995, 15603758, 16990795]
- TP53 activates (+) CDKN1A by transcription regulation. Extracted automatically from Kegg XML filespath:hsa04110 [PMID 12748190, 19749794, 21163364]
- TP53 activates (+) CASP6 by transcription regulation [PMID 12089322, 18431400]
- TP53 activates (+) BAX by transcription regulation [PMID 7834749]
- ID2 inhibits (-) ATOH1 by transcription regulation [PMID 16407553]
- HGF activates (+) MET by physical interaction. HGF binding trigers autophosphorylation of Met TK [PMID 1846706]
- APC inhibits (-) CTNNB1 by physical interaction [PMID 16798748]
- APC inhibits (-) TCF-BETA CATENIN by physical interaction [PMID 9065401]
- VDR activates (+) CASP3 [PMID 18259074]
- Caseine Kinase 2 activates (+) MAX by phosphorylation [PMID 11535131]
- Caseine Kinase 2 inhibits (-) SIX1 by phosphorylation [PMID 10801845]
- AP-1 JUN:FOS activates (+) ICAM1 by transcription regulation [PMID 11786300, 12506144]
- AP-1 JUN:FOS activates (+) CCL2 by transcription regulation [PMID 14978197, 15022320]
- AP-1 JUN:FOS activates (+) TNF by transcription regulation [PMID 10954918, 11991968]
- AP-1 JUN:FOS activates (+) NOS2 by transcription regulation [PMID 9712833]
- AP-1 JUN:FOS inhibits (-) CDKN1A by transcription regulation [PMID 11136975]
- AP-1 JUN:FOS activates (+) BDNF by transcription regulation [PMID 11925568]
- MAPK10 activates (+) JUN by phosphorylation [PMID 11369511]
- MAPK10 activates (+) ATF2 by phosphorylation [PMID 11369511]
- MAPK10 activates (+) EGR1 [PMID 11165042]
- MAPK10 activates (+) FOXO4 by phosphorylation [PMID 15917664, 17646672]
- MAPK10 activates (+) FOXO1 by phosphorylation [PMID 15917664, 17646672]
- MAPK10 activates (+) FOXO3 by phosphorylation [PMID 15917664, 17646672]
- MAPK8 activates (+) JUN by phosphorylation. JNK (c-Jun N-terminal Kinase) phosphorylates several transcription factors including c-Jun after translocation to the nucleus.Generated from reactome catalysis protein_kinase_activity_of_JNK_P__cytosol_ and reaction Phosphorylation of c-Jun by Phospho-JNK [PMID 11369511]
- MAPK8 activates (+) ATF2 by phosphorylation [PMID 11369511]
- MAPK8 activates (+) EGR1 [PMID 11165042]
- MAPK8 activates (+) FOXO4 by phosphorylation [PMID 15917664, 17646672]
- MAPK8 activates (+) FOXO1 by phosphorylation [PMID 15917664, 17646672]
- MAPK8 activates (+) FOXO3 by phosphorylation [PMID 15917664, 17646672]
- MAPK9 activates (+) JUN by phosphorylation [PMID 11369511]
- MAPK9 activates (+) ATF2 by phosphorylation [PMID 11369511]
- MAPK9 activates (+) EGR1 [PMID 11165042]
- MAPK9 activates (+) FOXO4 by phosphorylation [PMID 15917664, 17646672]
- MAPK9 activates (+) FOXO1 by phosphorylation [PMID 15917664, 17646672]
- MAPK9 activates (+) FOXO3 by phosphorylation [PMID 15917664, 17646672]
- STAT1 activates (+) CASP1 by transcription regulation [PMID 17085014, 17339457]
- STAT1 activates (+) CDKN1B by transcription regulation [PMID 17992189]
- STAT1 activates (+) FAS by transcription regulation [PMID 17992189]
- STAT1 inhibits (-) MYC by transcription regulation. Seeminngly a co-repressor. [PMID 10637230]
- STAT1 activates (+) CDKN1A by transcription regulation [PMID 17992189]
- CASP1 activates (+) FGF2 by physical interaction. promotes non-conventional secretion [PMID 18329368]
- CASP1 activates (+) Inflammatory response by indirect [PMID 16977333, 19156527]
- CASP1 activates (+) CASP7 by proteolytic processing [PMID 18667412]
- FGF2 activates (+) FGFR3 by physical interaction [PMID 15613447]
- FGF2 activates (+) FGFR2 by physical interaction [PMID 15613447]
- FGF2 activates (+) FGFR4 by physical interaction [PMID 15613447]
- FGF2 activates (+) FGFR1 by physical interaction [PMID 15613447]
- BMF inhibits (-) MCL1 by physical interaction [PMID 11546872]
- BMF inhibits (-) BCL2 by physical interaction [PMID 11546872]
- BMF inhibits (-) BCL2L1 by physical interaction [PMID 11546872]
- BMF inhibits (-) BCL2L2 by physical interaction [PMID 11546872]
- FGF1 activates (+) FGFR3 by physical interaction [PMID 15613447]
- FGF1 activates (+) FGFR2 by physical interaction [PMID 15613447]
- FGF1 activates (+) FGFR4 by physical interaction [PMID 15613447]
- FGF1 activates (+) FGFR1 by physical interaction [PMID 15613447]
- FGF4 activates (+) FGFR3 by physical interaction [PMID 15613447]
- FGF4 activates (+) FGFR2 by physical interaction [PMID 15613447]
- FGF4 activates (+) FGFR4 by physical interaction [PMID 15613447]
- FGF4 activates (+) FGFR1 by physical interaction [PMID 15613447]
- FGF5 activates (+) FGFR3 by physical interaction [PMID 15613447]
- FGF5 activates (+) FGFR2 by physical interaction [PMID 15613447]
- FGF5 activates (+) FGFR4 by physical interaction [PMID 15613447]
- FGF5 activates (+) FGFR1 by physical interaction [PMID 15613447]
- FGF6 activates (+) FGFR3 by physical interaction [PMID 15613447]
- FGF6 activates (+) FGFR2 by physical interaction [PMID 15613447]
- FGF6 activates (+) FGFR4 by physical interaction [PMID 15613447]
- FGF6 activates (+) FGFR1 by physical interaction [PMID 15613447]
- MAP2K3 activates (+) MAPK14 by phosphorylation [PMID 15778394]
- MAP2K3 activates (+) MAPK13 by phosphorylation [PMID 15778394]
- MAP2K3 activates (+) MAPK12 by phosphorylation [PMID 15778394]
- MAP2K3 activates (+) MAPK11 by phosphorylation [PMID 15778394]
- MAP2K6 activates (+) MAPK14 by phosphorylation [PMID 11971971]
- MAP2K6 activates (+) MAPK13 by phosphorylation [PMID 11971971]
- MAP2K6 activates (+) MAPK12 by phosphorylation [PMID 11971971]
- MAP2K6 activates (+) MAPK11 by phosphorylation [PMID 11971971]
- MAPK14 activates (+) ATF2 by phosphorylation [PMID 11369511]
- MAPK13 activates (+) ATF2 by phosphorylation [PMID 11369511]
- MAPK12 activates (+) ATF2 by phosphorylation [PMID 11369511]
- MAPK11 activates (+) ATF2 by phosphorylation [PMID 11369511]
- NF-Y (trimer) transcription factor activates (+) PDGFRB by transcription regulation [PMID 11282029]
- NF-Y (trimer) transcription factor inhibits (-) GHR by transcription regulation [PMID 12529387]
- NF-Y (trimer) transcription factor activates (+) CDK1 by transcription regulation [PMID 15831478]
- NF-Y (trimer) transcription factor activates (+) GADD45A by transcription regulation [PMID 14586402]
- WNT1 activates (+) SOX9 [PMID 18495817]
- WNT1 activates (+) PAX8 [PMID 18495817]
- WNT1 activates (+) PAX2 [PMID 18495817]
- WNT1 activates (+) DLX5 [PMID 18495817]
- AKT1 inhibits (-) RAF1 by phosphorylation [PMID 16123588]
- AKT1 inhibits (-) BRAF by phosphorylation [PMID 16123588]
- AKT1 inhibits (-) ARAF by phosphorylation [PMID 16123588]
- AKT2 inhibits (-) RAF1 by phosphorylation [PMID 16123588]
- AKT2 inhibits (-) BRAF by phosphorylation [PMID 16123588]
- AKT2 inhibits (-) ARAF by phosphorylation [PMID 16123588]
- AKT3 inhibits (-) RAF1 by phosphorylation [PMID 16123588]
- AKT3 inhibits (-) BRAF by phosphorylation [PMID 16123588]
- AKT3 inhibits (-) ARAF by phosphorylation [PMID 16123588]
- AR inhibits (-) FOXO4 by physical interaction [PMID 18391971]
- AR inhibits (-) FOXO1 by physical interaction [PMID 18391971]
- AR inhibits (-) FOXO3 by physical interaction [PMID 18391971]
- NGF activates (+) NTRK3 by physical interaction [PMID 15654083]
- NGF activates (+) NTRK1 by physical interaction. Extracted automatically from Kegg XML filespath:hsa04210 [PMID 15654083]
- NGF activates (+) NTRK2 by physical interaction [PMID 15654083]
- NOTCH1 activates (+) NOTCH1 [PMID 18495817]
- NOTCH1 activates (+) BMP4 by transcription regulation [PMID 17537801]
- NOTCH1 inhibits (-) ATOH1 by transcription regulation [PMID 16283144]
- NOTCH1 activates (+) HES5 by transcription regulation [PMID 16283144, 17537801]
- NTF3 activates (+) NTRK3 by physical interaction [PMID 15654083]
- NTF3 activates (+) NTRK1 by physical interaction [PMID 15654083]
- NTF3 activates (+) NTRK2 by physical interaction [PMID 15654083]
- NTF4 activates (+) NTRK3 by physical interaction [PMID 15654083]
- NTF4 activates (+) NTRK1 by physical interaction [PMID 15654083]
- NTF4 activates (+) NTRK2 by physical interaction [PMID 15654083]
- SKP2 activates (+) FOXO4 by ubiquitination [PMID 17522590]
- SKP2 activates (+) FOXO1 by ubiquitination [PMID 17522590]
- SKP2 activates (+) FOXO3 by ubiquitination [PMID 17522590]
- BCL2L11 inhibits (-) BCL2L2 by physical interaction [PMID 9430630, 9731710]
- BCL2L11 activates (+) BAK1 by physical interaction [PMID 12242151]
- HRK inhibits (-) BCL2 by physical interaction [PMID 9130713]
- HRK inhibits (-) BCL2L1 by physical interaction [PMID 9130713]
- IFN-Stimulated gene factor 3 activates (+) CCL3 by transcription regulation [PMID 16628196]
- IFN-Stimulated gene factor 3 activates (+) NOS2 by transcription regulation [PMID 9776360]
- KEAP1 inhibits (-) NFE2L2 by physical interaction [PMID 17020408, 18694732]
- KEAP1 inhibits (-) GABPA [PMID 19114066]
- NFE2L2 activates (+) NQO1 by transcription regulation [PMID 18241676, 18535259]
- NFE2L2 activates (+) GCLM by transcription regulation [PMID 16485034, 18535259]
- NFE2L2 activates (+) HMOX1 by transcription regulation [PMID 18241676, 18535259]
- MIR106A inhibits (-) STAT3 [PMID 19073166]
- MIR106A inhibits (-) CDKN1A [PMID 18212054, 18328430]
- MIR106B inhibits (-) STAT3 [PMID 19073166]
- MIR106B inhibits (-) CDKN1A. Luciferase activity assay [PMID 18212054, 18328430]
- MIR18A inhibits (-) STAT3 [PMID 19073166]
- MIR18A inhibits (-) CDKN1A [PMID 18212054, 18328430]
- MIR18B inhibits (-) STAT3 [PMID 19073166]
- MIR18B inhibits (-) CDKN1A [PMID 18212054, 18328430]
- MIR199A1 inhibits (-) IKBKB [PMID 18408758]
- MIR199A1 inhibits (-) MET [PMID 18456660]
- MIR199A2 inhibits (-) IKBKB [PMID 18408758]
- MIR199A2 inhibits (-) MET [PMID 18456660]
- MIR20A inhibits (-) STAT3 [PMID 19073166]
- MIR20A inhibits (-) CDKN1A [PMID 18212054, 18328430]
- MIR20B inhibits (-) STAT3 [PMID 19073166]
- MIR20B inhibits (-) CDKN1A [PMID 18212054, 18328430]
- MIR221 inhibits (-) CDKN1B [PMID 18413744, 18521080]
- MIR221 inhibits (-) CDKN1C. activity assay [PMID 18413744, 18521080]
- MIR222 inhibits (-) CDKN1B. activity assay [PMID 18413744, 18521080]
- MIR222 inhibits (-) CDKN1C. Luciferase activity assay [PMID 18413744, 18521080]
- MIR93 inhibits (-) STAT3 [PMID 19073166]
- MIR93 inhibits (-) CDKN1A. quantitative RT-PCR [PMID 18212054, 18328430]
- PAX5 activates (+) CD19 by transcription regulation [PMID 15676205]
- PAX5 inhibits (-) PDCD1 by transcription regulation [PMID 15676205]
- PROX1 inhibits (-) ATOH1 by transcription regulation [PMID 18652815]
- PROX1 inhibits (-) GFI1 by translational regulation [PMID 18652815]
- TUB activates (+) MAPK1 [PMID 19114066]
- TUB activates (+) MAPK3 [PMID 19114066]
- MAPK1 activates (+) GABPA [PMID 19114066]
- MAPK1 activates (+) HIF1A by phosphorylation [PMID 10551817]
- MAPK1 inhibits (-) CASP9 by phosphorylation [PMID 12792650]
- Ternary Complex Factor activates (+) FOS by transcription regulation [PMID 14693367]
- Ternary Complex Factor activates (+) EGR1 by transcription regulation [PMID 14693367]
- BIRC2 inhibits (-) CASP3 by physical interaction [PMID 9990849]
- BIRC3 inhibits (-) CASP3 by physical interaction [PMID 9990849]
- BIRC5 inhibits (-) CASP3 by physical interaction [PMID 9990849]
- BIRC6 inhibits (-) CASP3 by physical interaction [PMID 9990849]
- BIRC7 inhibits (-) CASP3 by physical interaction [PMID 9990849]
- BIRC8 inhibits (-) CASP3 by physical interaction [PMID 9990849]
- CDKN2D activates (+) CDK4 by physical interaction [PMID 16915296]
- CRADD activates (+) CASP2 by physical interaction [PMID 8985253, 9695946]
- CASP2 activates (+) BID by proteolytic processing [PMID 11832478]
- Cdk activating kinase [nucleoplasm] activates (+) Cyclin E - CDK2 [PMID 7629134, 12814430, 18319725]
- DDB1-CUL4A E3-ubiquitination complex inhibits (-) CDKN1A by ubiquitination [PMID 19231300]
- EGF activates (+) EGFR by physical interaction [PMID 20458382]
- FOXI1 activates (+) SIX1 by transcription regulation [PMID 17035528]
- SIX1 inhibits (-) EYA1 by transcription regulation [PMID 17035528]
- SIX1 activates (+) FGF3 [PMID 12874121]
- SIX1 activates (+) PAX2 by transcription regulation [PMID 17035528]
- SIX1 inhibits (-) DACH2 by transcription regulation [PMID 14695375]
- SIX1 inhibits (-) DACH1 by transcription regulation [PMID 14695375]
- SIX1 activates (+) OTX1 by transcription regulation [PMID 14695375]
- SIX1 inhibits (-) DLX5 by transcription regulation [PMID 14695375]
- SIX1 activates (+) OTX2 by transcription regulation [PMID 14695375]
- SIX1 activates (+) LFNG by translational regulation [PMID 14695375]
- SIX1 activates (+) GATA3 by dephosphorylation [PMID 12874121]
- SIX1 activates (+) FGF10 by dephosphorylation [PMID 12874121]
- SIX1 activates (+) HMX3 by dephosphorylation [PMID 12874121]
- SIX1 inhibits (-) HMX3 by translational regulation [PMID 14695375]
- SIX1 activates (+) BMP4 [PMID 12874121]
- SIX1 activates (+) Apoptosis - one of the ways to control development [PMID 14695375]
- EYA1 activates (+) FGF3 by transcription regulation [PMID 12874121]
- FGF3 activates (+) FGFR3 by physical interaction [PMID 15613447]
- FGF3 activates (+) FGFR2 by physical interaction [PMID 15613447]
- FGF3 activates (+) FGFR4 by physical interaction [PMID 15613447]
- FGF3 activates (+) FGFR1 by physical interaction [PMID 15613447]
- GATA3 activates (+) FGF10 [PMID 16806848]
- FGF10 activates (+) FGFR3 by physical interaction [PMID 15613447]
- FGF10 activates (+) FGFR2 by physical interaction [PMID 15613447]
- FGF10 activates (+) FGFR4 by physical interaction [PMID 15613447]
- FGF10 activates (+) FGFR1 by physical interaction [PMID 15613447]
- KRAS activates (+) CDKN2A by transcription regulation [PMID 12209154]
- MIR1-1 inhibits (-) BDNF [PMID 14697198]
- MIR1-2 inhibits (-) BDNF [PMID 14697198]
- MIR101-1 inhibits (-) MCL1 [PMID 19155302]
- MIR101-2 inhibits (-) MCL1 [PMID 19155302]
- MCL1 inhibits (-) BAD by physical interaction [PMID 10579309]
- MCL1 inhibits (-) BAK1 by physical interaction [PMID 15901672]
- MIR16-1 inhibits (-) CCND1 [PMID 18483394]
- MIR433 inhibits (-) FGF20 [PMID 18252210]
- FGF20 activates (+) FGFR3 by physical interaction [PMID 15613447]
- FGF20 activates (+) FGFR2 by physical interaction [PMID 15613447]
- FGF20 activates (+) FGFR4 by physical interaction [PMID 15613447]
- FGF20 activates (+) FGFR1 by physical interaction [PMID 15613447]
- MIRLET7B inhibits (-) CCND1 [PMID 18379589]
- NAIP inhibits (-) CASP3 by physical interaction [PMID 9990849]
- NRAS activates (+) CDKN2A by transcription regulation [PMID 12209154]
- PRKCA activates (+) MAPK3 by indirect [PMID 19074803]
- SCF-SKP2 ubiquitin ligasse inhibits (-) CDKN1A by ubiquitination [PMID 19231300]
- SRC activates (+) HRAS [PMID 9626657]
- HRAS activates (+) RAF1 [PMID 7601337]
- HRAS activates (+) BRAF [PMID 7601337]
- HRAS activates (+) ARAF [PMID 7601337]
- HRAS activates (+) SHC1 [PMID 17138645]
- HRAS activates (+) CDKN2A by transcription regulation [PMID 12209154]
- RAF1 activates (+) MAP2K2 by phosphorylation [PMID 1322500, 8131746, 8248196]
- RAF1 activates (+) MAP2K1 by phosphorylation [PMID 1322500, 8131746, 8248196]
- BRAF activates (+) MAP2K2 by phosphorylation [PMID 1322500, 8131746, 8248196]
- BRAF activates (+) MAP2K1 by phosphorylation [PMID 1322500, 8131746, 8248196]
- ARAF activates (+) MAP2K2 by phosphorylation [PMID 1322500, 8131746, 8248196]
- ARAF activates (+) MAP2K1 by phosphorylation [PMID 1322500, 8131746, 8248196]
- Nuclear factor kappa-B activates (+) ICAM1 by transcription regulation [PMID 7907090]
- Nuclear factor kappa-B activates (+) TLR2 by transcription regulation [PMID 11254708]
- Nuclear factor kappa-B activates (+) CCL2 by transcription regulation [PMID 11343293, 12540607, 15081318]
- Nuclear factor kappa-B activates (+) FAS by transcription regulation [PMID 12761580]
- Nuclear factor kappa-B activates (+) TNF by transcription regulation [PMID 1715367, 1916897, 7608567]
- Nuclear factor kappa-B activates (+) CCND1 by transcription regulation [PMID 10464245]
- Nuclear factor kappa-B activates (+) CCL3 by transcription regulation [PMID 8355682]
- Nuclear factor kappa-B activates (+) GADD45B by transcription regulation [PMID 12162804]
- Nuclear factor kappa-B activates (+) NOS2 by transcription regulation [PMID 9712833]
- Nuclear factor kappa-B activates (+) BCL2 by transcription regulation [PMID 10085086]
- Nuclear factor kappa-B activates (+) BCL2L1 by transcription regulation [PMID 10085086]
- TNF activates (+) BID by physical interaction [PMID 18471544]
- CCND1 activates (+) CDK4 by physical interaction [PMID 17517622]
- EGR1 activates (+) EGFR by transcription regulation [PMID 11830539]
- EGR1 activates (+) ID3 by transcription regulation [PMID 12165491]
- EGR1 activates (+) PDGFA by transcription regulation [PMID 12384981]
- EGR1 activates (+) TGFB1 by transcription regulation [PMID 12384981]
- EGR1 activates (+) CDKN1A by transcription regulation [PMID 12690110]
- EGFR activates (+) MAP2K1 by phosphorylation [PMID 15531749]
- MAP2K1 activates (+) MAPK3 by phosphorylation [PMID 8226933, 8626767, 10748187]
- MAPK3 activates (+) SHC1 by phosphorylation [PMID 15930121]
- MAPK3 activates (+) GABPA [PMID 19114066]
- MAPK3 activates (+) HIF1A by phosphorylation [PMID 10551817]
- SHC1 inhibits (-) FOXO3 by phosphorylation [PMID 15930121]
- GABPA activates (+) TXN [PMID 19114066]
- GABPA activates (+) TXNRD1 [PMID 19114066]
- ID3 inhibits (-) ATOH1 by transcription regulation [PMID 16407553]
- TGFB1 inhibits (-) NOS2 by indirect [PMID 10362813]
- CASP8 activates (+) BID by proteolytic processing [PMID 9727491, 9727492]
- CASP8 activates (+) CASP3 by proteolytic processing [PMID 9765224, 11437602]
- CASP8 activates (+) CASP7. Also Extracted automatically from Kegg XML filespath:hsa04210 [PMID 18329793]
- CASP8 activates (+) CASP6 [PMID 18329793]
- BID inhibits (-) BCL2L1 by physical interaction [PMID 9727492, 15694340]
- BID activates (+) BAX by physical interaction [PMID 15574335]
- CTNNB1 activates (+) FOXO4 by dephosphorylation [PMID 17254970]
- CTNNB1 activates (+) FOXO1 by dephosphorylation [PMID 17254970]
- CTNNB1 activates (+) cytosk. stability [PMID 17854762]
- CTNNB1 activates (+) FOXO3 by physical interaction [PMID 17254970]
- CTNNB1 activates (+) FOXO3 by dephosphorylation [PMID 17254970]
- FOXO4 activates (+) SOD2 by transcription regulation [PMID 18371346]
- FOXO4 activates (+) CDK1 by transcription regulation [PMID 17254970, 17522590]
- FOXO4 activates (+) GADD45A by transcription regulation [PMID 17522590]
- FOXO4 activates (+) CDKN1A by transcription regulation [PMID 17522590]
- FOXO1 activates (+) SOD2 by transcription regulation [PMID 18371346]
- FOXO1 activates (+) CDK1 by transcription regulation [PMID 17254970, 17522590]
- FOXO1 activates (+) GADD45A by transcription regulation [PMID 17522590]
- FOXO1 activates (+) CDKN1A by transcription regulation [PMID 17522590]
- FOXO3 activates (+) SOD2 by transcription regulation [PMID 18371346]
- FOXO3 activates (+) CDK1 by transcription regulation [PMID 17254970, 17522590]
- FOXO3 activates (+) GADD45A by transcription regulation [PMID 14976264]
- FOXO3 activates (+) CDKN1A by transcription regulation [PMID 17522590]
- HIF1A activates (+) HMOX1 by transcription regulation [PMID 14517667]
- HIF1A activates (+) NOS2 by transcription regulation [PMID 14517667]
- HIF1A activates (+) EPO by transcription regulation [PMID 14517667, 18314489]
- HIF1A activates (+) CDKN1A by transcription regulation [PMID 14517667]
- EPO activates (+) EPOR by physical interaction [PMID 18586265]
- MYC activates (+) MIR17 by transcription regulation [PMID 15944709]
- MYC inhibits (-) CDKN1A by transcription regulation [PMID 10920185]
- MYC activates (+) CDKN2A by transcription regulation [PMID 12209154]
- MYC activates (+) CDK4 by transcription regulation [PMID 11602341, 17093053]
- MIR17 inhibits (-) STAT3 [PMID 19073166]
- MIR17 inhibits (-) CDKN1A. phenotypic analysis of target gene [PMID 18212054, 18328430]
- STAT3 activates (+) EGR1 by transcription regulation [PMID 17129668]
- STAT3 activates (+) BCL2 by transcription regulation [PMID 11994401]
- STAT3 activates (+) BCL2L1 by transcription regulation [PMID 11994401]
- CDKN1A inhibits (-) Cyclin E - CDK2 by physical interaction [PMID 9858545]
- CDKN2A inhibits (-) MYC by physical interaction. ARF!! [PMID 16915296]
- CDKN2A inhibits (-) BCL2L1 by physical interaction [PMID 19049976]
- ATOH1 activates (+) BARHL1 by transcription regulation [PMID 18212062]
- ATOH1 activates (+) POU4F3 by transcription regulation [PMID 15254021]
- ATOH1 activates (+) HES5 by physical interaction [PMID 15358736]
- POU4F3 activates (+) GFI1 by transcription regulation [PMID 15254021]
- POU4F3 activates (+) BDNF by transcription regulation [PMID 15465029]
- GFI1 activates (+) CDKN1C by translational regulation [PMID 18652815]
- BDNF activates (+) NTRK3 by physical interaction [PMID 15654083]
- BDNF activates (+) NTRK1 by physical interaction [PMID 15654083]
- BDNF activates (+) NTRK2 by physical interaction [PMID 15654083]
- HES5 inhibits (-) ATOH1 by physical interaction [PMID 15358736]
- XIAP inhibits (-) CASP3 by ubiquitination [PMID 9230442, 9525868, 11447297, 11927604]
- XIAP inhibits (-) CASP3 by physical interaction [PMID 9990849]
- XIAP inhibits (-) CASP9 by physical interaction [PMID 11390657, 11927604, 12042762]
- XIAP inhibits (-) CASP7 by physical interaction [PMID 9230442, 9525868, 11359776]
- CASP3 inhibits (-) Nuclear factor kappa-B by proteolytic processing [PMID 9500443]
- CASP3 activates (+) CASP8 by proteolytic processing. feedback activation loop [PMID 9922454]
- CASP3 inhibits (-) CTNNB1 by proteolytic processing [PMID 9348292]
- CASP3 inhibits (-) XIAP by protein degradation [PMID 15725726]
- CASP3 activates (+) CASP9 by proteolytic processing [PMID 8900201]
- CASP3 activates (+) CASP7 by proteolytic processing [PMID 17899380]
- CASP3 inhibits (-) PARP1 by proteolytic processing [PMID 7774019]
- CASP3 activates (+) CASP6 by proteolytic processing [PMID 17899380]
- CASP3 activates (+) BAD by proteolytic processing [PMID 11287608]
- CASP3 inhibits (-) BCL2 by proteolytic processing. converts it to pro-apoptotic molecule [PMID 9395403]
- CASP3 inhibits (-) BCL2L1 by proteolytic processing [PMID 9435230]
- CASP9 activates (+) CASP3 by proteolytic processing [PMID 9390557]
- CASP9 activates (+) CASP7 by proteolytic processing. Extracted automatically from Kegg XML filespath:hsa04210 [PMID 9922454, 17899380]
- CASP7 inhibits (-) PARP1 by proteolytic processing [PMID 16374543]
- CASP7 activates (+) BAD by proteolytic processing [PMID 11287608]
- CASP7 inhibits (-) BCL2L1 by proteolytic processing [PMID 9435230]
- PARP1 activates (+) HIF1A by physical interaction [PMID 18314489]
- PARP1 activates (+) DNA repair [PMID 18468963]
- CASP6 activates (+) BAD by proteolytic processing [PMID 11287608]
- CASP6 inhibits (-) BCL2L1 by proteolytic processing [PMID 9435230]
- BAD inhibits (-) BCL2 by physical interaction [PMID 7834748, 9463381, 11483855, 11583631]
- BAD inhibits (-) BCL2L1 by physical interaction [PMID 7834748, 11483855, 11494146, 11583631]
- BAD inhibits (-) BCL2L2 by physical interaction [PMID 10381646]
- BCL2 inhibits (-) BAK1 by physical interaction [PMID 9463381]
- BCL2 inhibits (-) BAX [PMID 8358790, 9111042, 9463381]
- BCL2L1 inhibits (-) BAK1 by physical interaction [PMID 11175750, 18178565]
- BCL2L1 inhibits (-) BAX by physical interaction [PMID 9111042, 9153240, 9742125, 11283018, 18178565]
- BCL2L2 inhibits (-) BIK by physical interaction [PMID 10381646]
- BCL2L2 inhibits (-) BAK1 by physical interaction [PMID 10381646, 15901672, 18178565]
- BAK1 activates (+) BAK1 by physical interaction [PMID 17157251]
- BAK1 activates (+) BAX by physical interaction [PMID 11571294]
- BAX activates (+) BAX by physical interaction [PMID 9670005]
- BAX activates (+) ENDOG by indirect [PMID 12232790]
- ENDOG activates (+) DNA fragmentation [PMID 11452314]
- SMAD2 activates (+) TCF-BETA CATENIN by physical interaction [PMID 15292219]
- TCF-BETA CATENIN activates (+) SMAD2 by physical interaction [PMID 15292219]
- MAX-MYC consists of MAX, MYC
- platelet-derived growth factor receptor consists of PDGFRB
- TNFR1-TNF ALPHA consists of TNF
- APAF1-CASP9 precursor consists of CASP9
- Hypoxia-inducible factor-1 consists of HIF1A

Genes (194): AKT1, AKT2, AKT3, APC, AR, ARAF, ATF2, ATOH1, BAD, BAK1, BARHL1, BAX, BBC3, BCL2, BCL2L1, BCL2L11, BCL2L2, BDNF, BID, BIK, BIRC2, BIRC3, BIRC5, BIRC6, BIRC7, BIRC8, BMF, BMP4, BNIP3, BRAF, CASP1, CASP10, CASP2, CASP3, CASP6, CASP7, CASP8, CASP9, CCL2, CCL3, CCND1, CD19, CDK1, CDK4, CDKN1A, CDKN1B, CDKN1C, CDKN2A, CDKN2D, CRADD, CTNNB1, DACH1, DACH2, DLX5, E2F1, E2F2, EGF, EGFR, EGR1, ENDOG, EPO, EPOR, EYA1, FAS, FGF1, FGF10, FGF2, FGF20, FGF3, FGF4, FGF5, FGF6, FGFR1, FGFR2, FGFR3, FGFR4, FOS, FOXI1, FOXO1, FOXO3, FOXO4, GABPA, GADD45A, GADD45B, GATA3, GCLM, GFI1, GHR, HES5, HGF, HIF1A, HMOX1, HMX3, HRAS, HRK, ICAM1, ID2, ID3, IKBKB, JUN, KEAP1, KRAS, LFNG, LGALS3, MAP2K1, MAP2K2, MAP2K3, MAP2K6, MAPK1, MAPK10, MAPK11, MAPK12, MAPK13, MAPK14, MAPK3, MAPK8, MAPK9, MAX, MCL1, MET, MIR1-1, MIR1-2, MIR101-1, MIR101-2, MIR106A, MIR106B, MIR16-1, MIR17, MIR18A, MIR18B, MIR199A1, MIR199A2, MIR20A, MIR20B, MIR221, MIR222, MIR433, MIR93, MIRLET7B, MYC, NAIP, NFE2L2, NGF, NOS2, NOTCH1, NQO1, NRAS, NTF3, NTF4, NTRK1, NTRK2, NTRK3, OTX1, OTX2, PARP1, PAX1, PAX2, PAX3, PAX4, PAX5, PAX6, PAX7, PAX8, PAX9, PDCD1, PDGFA, PDGFRB, PMAIP1, POU4F3, PRKCA, PROX1, RAF1, RB1, SHC1, SIX1, SKP2, SMAD2, SOD2, SOX9, SRC, STAT1, STAT3, TGFB1, TLR2, TNF, TP53, TRAF4, TRPM2, TUB, TXN, TXNRD1, VDR, WNT1, XIAP

Map: Apoptosis In The Ear
Cell death in inner ear tissues is an important mechanism leading to hearing impairment. Studies have shown that members of several protein families such as superoxide dismutases (SODs), Bcl-2, caspases (Casp) and calpains (Calp) contribute substantially to cell death in the inner ear. Reactive oxygen species (ROS) play an important role in hair cell survival and in the induction of apoptosis. The most important line of antioxidative defence systems against ROS and particularly the superoxide anion radicals are the enzymes of the SOD family. The Bcl-2 protein family regulates the cell intrinsic apoptotic pathway. Caspases and calpains are important factors for the initiation and execution of cell death in the inner ear. Calpains are calcium-activated cysteine proteases, which in an intact cell exist in an inactive form. Calpains are involved in apoptosis because of their ability to cleave and thus activate several proteins that regulate progression of apoptosis, including caspases. Inhibitors of calpains were found to protect auditory sensory cells from hypoxia-induced cell and tissue damage. All these proteins and the interactions between them and other proteins create an intricate network, as is shown in the HEarSpike map. | ||| | | | | ![]() |